MNXR193731: reaction in the MetaNetX namespace

Reaction: (24E)-4alpha-formyl-stigmasta-7,24(241)-dien-3beta-ol (MNXM1132784) + 2 a reduced b-type cytochrome (MNXM726611) + O2 (MNXM735438) = (24E)-4alpha-carboxy-stigmasta-7,24(241)-dien-3beta-ol (MNXM1132785) + 2 an oxidized b-type cytochrome (MNXM726594) + H2O (WATER)
Not balanced or not checked.
Compounds:
- (24E)-4alpha-formyl-stigmasta-7,24(241)-dien-3beta-ol (MNXM1132784; metacycM:CPD-24188), C30H48O2, charge 0, SMILES C/C=C(\CC[C@@H](C)[C@H]1CC[C@H]2C3=CC[C@H]4[C@H](C=O)[C@@H](O)CC[C@]4(C)[C@H]3CC[C@]12C)C(C)C
- a reduced b-type cytochrome (MNXM726611; metacycM:Cytochromes-B-Reduced), C34H30FeN4O4*, charge -2, SMILES [*][Fe-2]123N4C5=CC6=[N+]1C(=CC1=C(C=C)C(C)=C(C=C7C(C)=C(CCC(=O)[O-])C(=[N+]72)C=C4C(CCC(=O)[O-])=C5C)N13)C(C)=C6C=C
- O2 (MNXM735438; chebi:15379), O2, charge 0, SMILES O=O
- (24E)-4alpha-carboxy-stigmasta-7,24(241)-dien-3beta-ol (MNXM1132785; metacycM:CPD-24189), C30H47O3, charge -1, SMILES C/C=C(\CC[C@@H](C)[C@H]1CC[C@H]2C3=CC[C@H]4[C@H](C(=O)[O-])[C@@H](O)CC[C@]4(C)[C@H]3CC[C@]12C)C(C)C
- an oxidized b-type cytochrome (MNXM726594; metacycM:Cytochromes-B-Oxidized), C34H30FeN4O4*, charge -1, SMILES [*][Fe-]123N4C5=CC6=[N+]1C(=CC1=C(C=C)C(C)=C(C=C7C(C)=C(CCC(=O)[O-])C(=[N+]72)C=C4C(CCC(=O)[O-])=C5C)N13)C(C)=C6C=C
- H2O (WATER; mnx:WATER), H2O, charge 0, SMILES [H]O[H]

The same reaction in each source database:
- MetaCyc RXN-22202: (24E)-4alpha-formyl-stigmasta-7,24(241)-dien-3beta-ol + 2 a ferrocytochrome b5 + dioxygen + H+ => (24E)-4alpha-carboxy-stigmasta-7,24(241)-dien-3beta-ol + 2 a ferricytochrome b5 + H2O
